A biochemical reaction

Equation
Diphosphate + D-Fructose 6-phosphate <=> Orthophosphate + D-Fructose 1,6-bisphosphate

Compounds
- Orthophosphate (C00009, H3PO4)
- Diphosphate (C00013, H4P2O7)
- D-Fructose 6-phosphate (C00085, C6H13O9P)
- D-Fructose 1,6-bisphosphate (C00354, C6H14O12P2)

Substrate-product pairs
- D-Fructose 6-phosphate / D-Fructose 1,6-bisphosphate (RC00017)

Pathways
- Glycolysis / Gluconeogenesis (map00010)
- Pentose phosphate pathway (map00030)
- Fructose and mannose metabolism (map00051)
- Metabolic pathways (map01100)
- Biosynthesis of secondary metabolites (map01110)
- Microbial metabolism in diverse environments (map01120)

The reaction described above: diphosphate:D-fructose-6-phosphate 1-phosphotransferase
KEGG reaction R00764

Enzymes
- diphosphate---fructose-6-phosphate 1-phosphotransferase (EC 2.7.1.90)

Orthologs
- diphosphate-dependent phosphofructokinase (pfp, PFP, K00895): Arabidopsis AT1G12000, AT1G20950, AT1G76550, MEE51
- ATP-dependent phosphofructokinase / diphosphate-dependent phosphofructokinase (pfk, pfp, K21071)

Cross-references
- RHEA: 13616
